EC 1.15.1.1: superoxide dismutase (BRENDA) (part 9 of 36)
Reaction: 2 superoxide + 2 H+ = O2 + H2O2

Metals and ions (continued):
- Iron (0.3 atoms of iron/manganese in ratio 2:1 per subunit); Conticribra weissflogii [Huang 2005]
- Iron (0.35 mol per mol of subunit, required both for activity and stability of enzyme tetramer); uncultured bacterium [He 2007]
- Iron (0.4 mol per mol of mn-SOD); Candida albicans [Lamarre 2001]
- Iron (0.5-1.0 atom Fe2+ per subunit); Cinnamomum camphora [Chen 2002]
- Iron (0.75 atoms per subunit); Pseudoalteromonas haloplanktis [Castellano 2006]
- Iron (0.9 mol per mol of enzyme); Gordonia bronchialis [Beyer 1991]
- Iron (1 atom per subunit); Nostoc sp. [Regelsberger 2004]
- Iron (1.0-1.45 mol per mol of enzyme); Pseudomonas putida, Mycolicibacterium phlei, Propionibacterium freudenreichii subsp. shermanii, Nocardia asteroides, Bacteroides thetaiotaomicron, Leptolyngbya boryana, Ginkgo biloba, Nuphar lutea, Solanum lycopersicum, Arthrospira platensis [Beyer 1991, Salin 1982, Kwiatowski 1985, Beaman 1983, Duke 1985, Misra 1975, Lumsden 1976, Yamakura 1976]
- Iron (1.1 mol per mol of subunit); Methanobrevibacter arboriphilus [Brioukhanov 2006]
- Iron (1.6 mol per mol of enzyme); Brassica rapa subsp. oleifera [Salin 1980]
- Iron (1.8-1.9 mol (gatoms) per mol of enzyme); Escherichia coli, Bacteroides fragilis, Flavobacterium sp., Planomicrobium okeanokoites, Empedobacter brevis, Myroides odoratus, Microbacterium maritypicum, Curtobacterium oceanosedimentum, Terrimonas ferruginea, Halomonas halmophila [Beyer 1991, Sanchez-Moreno 1989b, Slykhouse 1976]
- Iron (2.0 mol per mol of enzyme); Thermoplasma acidophilum, Nocardia asteroides, Leptolyngbya boryana [Beyer 1991, Beaman 1983]
- Iron (2.7-2.8 mol per mol of enzyme); Trypanosoma brucei, Crithidia fasciculata, Trypanosoma cruzi, Leishmania tropica [Le Trant 1983]
- Iron (30% of the activity with manganese); Chloroflexus aurantiacus [Lancaster 2004]
- Iron (Fe-type SodB); Pseudomonas putida [Heim 2003]
- Iron (accepts iron and/or manganese as cofactor); Porphyromonas gingivalis [Amano 1990a, Amano 1990b]
- Iron (contains 0.95 atoms of Fe per monomer); Ignicoccus hospitalis [Pinto 2015]
- Iron (contains 1 mol iron per mol of enzyme, but no manganese); Methanosarcina barkeri [Brioukhanov 2000]
- Iron (contains no iron); Citrullus lanatus subsp. vulgaris [Bueno 1992]
- Iron (contains one iron atom per dimer, the protein contains a mononuclear iron center); Sulfolobus acidocaldarius [Kardinahl 1996]
- Iron (each Fe3+ ion has 2 coordination positions available for interaction with solute molecules but only 1 is necessary for catalysis); Escherichia coli [Slykhouse 1976]
- Iron (iron-superoxide dismutase, FeSOD, encoded by gene sodB); Pseudomonas putida [Kim 2000]
- Iron (no change in the geometry of the FeII site occurs over a wide pH range); Thermosynechococcus vestitus [Kerfeld 2003]
- Iron (spectroscopic analysis of reduced and oxidized state of iron. In oxidized state, formation of a six-coordinate complex occurs. Two substrate analogues F- can bind to the oxidized enzymes active site); Escherichia coli [Miller 2005]
- Iron (the enzyme is a tetramer with 4 iron centers, one iron per monomer); Archaeoglobus fulgidus [Abreu 2001]
- Iron (when mitochondrial iron homeostasis is disrupted, iron accumulates in a reactive form and competes with manganese, inactivating the enzyme. The ability to control the iron pool within mitochondria is critical to maintaining enzyme activity); Saccharomyces cerevisiae [Yang 2006]
- Manganese; Thermus thermophilus, Deinococcus radiophilus, Saccharomyces cerevisiae [Whittaker 2003, Yun 2004, Yang 2006]
- Manganese (0.3 atoms of iron/manganese in ratio 2:1 per subunit); Conticribra weissflogii [Huang 2005]
- Manganese (Mn-type SodA); Pseudomonas putida [Heim 2003]
- Manganese (a MnSOD); Homo sapiens [Ghosh 2009]
- Manganese (analysis of manganese(II) high-field electron paramagnetic resonance spectrum. In the -248°C to -73°C range, the zero-field interaction steadily decreases with increasing temperature. Above -33°C, a distinct six-line component is detected derived from a hexacoordinate Mn(II) center resulting from coordination of normally five-coordinate Mn(II) by a water molecule. comparison with Mn(II) centers in concanavalin A and R. spheroides photosynthetic center); Escherichia coli [Tabares 2005]
- Manganese (kinetic study on metal binding mechanism. Apo-enzyme metallation kinetics are gated, zero order in metal ion for both native Mn2+ and nonnative Co2+. Cobalt-binding reveals two exponential kinetic processes. Sensitivity of metallated protein to exogenously added chelator decreases with time, consistent with annealing of an initially formed metalloprotein complex); Escherichia coli [Whittaker 2006]
- Manganese (less than 0.1 mol per mol of subunit); Methanobrevibacter arboriphilus [Brioukhanov 2006]
- Manganese (manganese-superoxide dismutase, MnSOD, encoded by gene sodA); Pseudomonas putida [Kim 2000]
- Manganese (mitochondrial localization is essential for insertion of manganese to protein. Insertion is only possible with a newly synthesized polypeptide and seems to be driven by the protein unfolding process associated with mitochondrial import); Saccharomyces cerevisiae [Luk 2005]
- Manganese (most effcient metal ion); Chloroflexus aurantiacus [Lancaster 2004]
- Manganese (putatively coordinated by H27, H81, D167, H171); Tatumella ptyseos [Ken 2005b]
- Manganese (when the Deinococcus radiodurans Mn2+SOD reacts with a substoichiometric amount of superoxide, Deinococcus radiodurans Mn3+SOD is produced); Deinococcus radiodurans [Abreu 2008]
- Mg2+ (73% stimulation of activity); Solanum lycopersicum [Kumar 2004]
- Mg2+ (a MgMnSOD); Miscanthus x giganteus [Zeng 2015]
- Mg2+ (activates); Pseudoalteromonas sp. ANT506 [Wang 2016b]
- Mg2+ (study on affinity for enzyme-DNA complex and binding parameters. Enzyme-DNA complex shows at least two binding sites for divalent metal ions); Bos taurus [Jiang 2007]
- Mg2+ (up to 48% activation); Psidium guajava [Sivaprakasam 2004]
- Mn (Mn-SOD); Caenorhabditis elegans, Saccharomyces cerevisiae [Trinh 2008, Barnese 2010]
- Mn (a Mn-SOD); Homo sapiens [Isarankura-Na-Ayudhya 2010]
- Mn (a MnSOD); Danio rerio [Lin 2009a]
- Mn (a manganese superoxide dismutase, contains 0.00246 mg Mn/mg protein, binding involves conserved residues H88, H136, D222, and H226); Thermoascus aurantiacus [Song 2009]
- Mn (cognate metal ions Mn, Fe, and Co can effectively occupy the metal site of superoxide dismutase, respectively. MnSOD exhibits the highest SOD activity of 8600 U/mg, while Fe-sub-MnSOD shows only 800 U/mg, and Co-sub-MnSOD does not have any detectable activity. Thermodynamic stability decreases in the order Co-sub-MnSOD, MnSOD, Fe-sub-MnSOD); Clostridioides difficile [Li 2014]
- Mn (cytosolic MnSOD isozymes, Mn binding sequence is DVWHHAYY); Penaeus japonicus [Lin 2009b]
- Mn (manganese superoxide dismutase); Bythograea thermydron, Cyanagraea praedator, Segonzacia mesatlantica [Marchand 2009]
- Mn (mitochondrial MnSOD isozymes, Mn binding sequence is DVWHHAYY); Penaeus japonicus [Lin 2009b]
- Mn (the recombinant SOD binds either Fe or Mn as a metal co-factor, with a consistent preference for Fe accommodation. But differently from the significant preference for Fe displays by the enzyme in the binding reaction, its Mn-form is 71fold more active compared to the Fe-form); Streptococcus mutans [De Vendittis 2010]
- Mn2+; Paracoccus denitrificans, Thermus thermophilus, Homo sapiens, Saccharomyces cerevisiae, Geobacillus stearothermophilus, Photobacterium leiognathi, Propionibacterium freudenreichii subsp. shermanii, Caulobacter vibrioides, Methanobacterium bryantii, Streptococcus mutans, Escherichia coli, Arachis hypogaea, Ascaris suum, Pisum sativum, Rattus norvegicus, Gluconobacter cerinus, Niallia circulans, Halobacterium salinarum, Spinacia oleracea, Porphyridium purpureum, Chersonesometrus fulvipes, Conticribra weissflogii [Beyer 1991, Cass 1985, Sulochana 1990, Sanchez-Moreno 1989a, Sevilla 1982, Matsuda 1990, McAdam 1977a, Asayama 1985, Sevilla 1980, Tsukuda 1987, Lee 1988, Salin 1988, Terech 1981, Hayakawa 1985, Misra 1977, Ramanaiah 1992, Borders 1998, Ken 2005a]
- Mn2+ (0.00205 mg/mg of protein); Thermochaetoides thermophila [Guo 2008]
- Mn2+ (0.05 mol per mol of enzyme); Bacteroides thetaiotaomicron [Beyer 1991]
- Mn2+ (0.22 mol per mol of enzyme); Ginkgo biloba [Beyer 1991]
- Mn2+ (0.5 mol per mol of subunit); Acholeplasma laidlawii, Nicotiana sp. [Reinards 1984, Carter 2000]
- Mn2+ (0.75 mol per mol of subunit); Sinorhizobium meliloti [Santos 1999]
- Mn2+ (0.89 mol per mol of liver Mn-SOD); Canis lupus familiaris [Ikeda 1995]
- Mn2+ (0.9 Mn per mol of enzyme); Candida albicans [Lamarre 2001]
- Mn2+ (1 atom per subunit); Saccharomyces cerevisiae, Cereibacter sphaeroides, Macrobrachium nipponense [Ravindranath 1975, Lumsden 1976, Yao 2004]
- Mn2+ (1 isozyme of MnSOD); Bambusa oldhamii [Wu 2011]
- Mn2+ (1.1 mol per mol of enzyme); Bacteroides fragilis, Pseudomonas carboxydohydrogena [Beyer 1991, Gregory 1985, An 1997]
- Mn2+ (1.2-1.8 mol per mol of Mn-SOD); Escherichia coli, Rattus norvegicus [Beyer 1991, Ishikawa 1987]
- Mn2+ (1.22 mol per mol of enzyme); Nocardia asteroides, Virgibacillus halodenitrificans [Beyer 1991, Denariaz 1990, Beaman 1983]
- Mn2+ (1.3 gatoms per mol of enzyme); Flavobacterium sp., Planomicrobium okeanokoites, Empedobacter brevis, Myroides odoratus, Microbacterium maritypicum, Curtobacterium oceanosedimentum, Terrimonas ferruginea, Halomonas halmophila [Sanchez-Moreno 1989b]
- Mn2+ (1.5 mol per mol of enzyme); Halobacterium salinarum [Beyer 1991]
- Mn2+ (1.7 mol per mol of enzyme); Mycolicibacterium phlei [Beyer 1991]
- Mn2+ (2 atoms of manganese per molecule); Thermus aquaticus, Thermus thermophilus [Sato 1977, Sato 1978]
- Mn2+ (2.2 mol per mol of enzyme); Gordonia bronchialis [Beyer 1991]
- Mn2+ (3.69 mol per mol of enzyme); Rattus norvegicus [Salin 1978]
- Mn2+ (4 mol per mol of enzyme); Saccharomyces cerevisiae [Cass 1985]
- Mn2+ (Fe/Mn-type SOD); Saccharolobus solfataricus [Yamano 1999a]
- Mn2+ (Fe/Mn-type SOD, the Mn-type enzyme contains Gly85); Sulfolobus acidocaldarius [Klenk 1993]
- Mn2+ (Mn-SOD); Zea mays, Pleurotus ostreatus, Rattus norvegicus, Raphanus sativus var. raphanistroides [Wang 2016a]
- Mn2+ (Mn-SOD isozyme MnSOD1, encoded by gene sodA-1, MnSOD1 is expressed at lower level compared to MnSOD2); Bacillus cereus [Wang 2007]
- Mn2+ (MnSOD); Homo sapiens [McAtee 2010]
- Mn2+ (MnSOD isozymes); Fritillaria meleagris [Jevremovic 2010]
- Mn2+ (MnSOD, the Mn ion is the only metal cofactor, 0.57 atom per polypeptide chain); Exiguobacterium sp. [Nonaka 2014]
- Mn2+ (a Fe,Mn-SOD, the purified enzyme contains 0.7 g-atom of Mn per mol enzyme); Methylobacillus sp. [Seo 2007]
- Mn2+ (a Fe/Mn-SOD); Pseudoalteromonas sp. ANT506 [Wang 2016b]
- Mn2+ (a MgMnSOD); Miscanthus x giganteus [Zeng 2015]
- Mn2+ (a Mn-Fe-SOD); Yersinia enterocolitica [Dhar 2013]
- Mn2+ (a Mn-SOD); Homo sapiens, Providencia alcalifaciens, Aspergillus niger, Stemona tuberosa, Nicotiana plumbaginifolia, Penaeus vannamei, Haliotis discus discus, Geobacillus sp. EPT3, Sparus aurata [Zheng 2007, Chen 2007, Dolashki 2008, Niyomploy 2013, Wang 2016a, Zeinali 2015, Azadmanesh 2017]
- Mn2+ (a Mn-SOD, Mn2+ activate the enzyme at 1 mM, the manganese-binding sites are conserved in the sequence involving residues His260, His308, Asp392, and His396); Geobacillus sp. EPT3 [Zhu 2014]
- Mn2+ (a Mn-SOD, Mn2+ activates, the manganese-binding site is formed by conserved residues His260, His308, Asp392, and His396); Geobacillus sp. [Zhu 2013]
- Mn2+ (a Mn-SOD, Mn2+ constitutes 0.13% of the enzyme, equivalent to one manganese atom per molecule of enzyme); Porphyridium purpureum [Zeinali 2015]
- Mn2+ (a Mn-superoxide dismutase, conserved manganese-binding site residues are H28, H83, D165, and H169); Bacillus sp. (in: Bacteria) [Areekit 2011]
- Mn2+ (a MnSOD); Phytophthora cinnamomi, Escherichia coli [Guzman-Deara 2013, Smolik 2014]
- Mn2+ (a MnSOD, Cherax quadricarinatus mtMnSOD contains a manganese superoxide dismutase domain (DVWEHAYY) from 180-187, and four conserved amino acids responsible for binding manganese (His48, His96, Asp180, and His184)); Cherax quadricarinatus [Gu 2014]
- Mn2+ (a MnSOD, activates, binding sequence is DVWEHAYY); Laternula elliptica [Park 2009]
- Mn2+ (a cambialistic Fe/Mn-superoxide dismutase, 1.12 g-atom per mol of enzyme); Mycobacterium sp. [Nam 2011]
- Mn2+ (a cambialistic Mn/Fe-SOD); Thermus filiformis [Mandelli 2013]

References:
[Amano 1990a] Amano, A.; Shizukuishi, S.; Tsunemitsu, A.; Maekawa, K.; Tsunasawa, S. The primary structure of superoxide dismutase purified from anaerobically maintained Bacteroides gingivalis (1990), FEBS Lett., 272, 217-220.
[Beyer 1991] Beyer, W.; Imlay, J.; Fridovich, I. SODs: varieties and distributions. X-ray crystallography of Mn-SODs and Fe-SODs (1991), Prog. Nucleic Acid Res. Mol. Biol., 40, 221-253.
[Cass 1985] Cass, A.E.G. Superoxide dismutases (1985), Top. Mol. Struct. Biol., 6, 121-156.
[Sulochana 1990] Sulochana, K.N.; Venkaiah, B. Purification of isozymes of superoxide dismutase from groundnut (Arachis hypogea) seedlings (1990), Biochem. Int., 22, 133-140.
[Denariaz 1990] Denariaz, G.; Payne, W.J.; LeGall, J. Characterization of the superoxide dismutase of the denitrifying bacterium, Bacillus halodenitrificans (1990), Biol. Met., 3, 14-18.
[Sanchez-Moreno 1989a] Sanchez-Moreno, M.; Garcia-Ruiz, M.A.; Sanchez-Navas, A.; Monteoliva, M. Physico-chemical characteristics of superoxide dismutase in Ascaris suum (1989), Comp. Biochem. Physiol. B, 92, 737-740.
[Bueno 1992] Bueno, P.; del Rio, L.A. Purification and properties of glyoxysomal cuprozinc superoxide dismutase from watermelon cotyledons (Citrullus vulgaris Schrad) (1992), Plant Physiol., 98, 331-336.
[Amano 1990b] Amano, A.; Shizukuishi, S.; Tamagawa, H.; Iwakura, K.; Tsunasawa, S.; Tsunemitsu, A. Characterization of superoxide dismutases purified from either anaerobically maintained or aerated Bacteroides gingivalis (1990), J. Bacteriol., 172, 1457-1463.
[Sevilla 1982] Sevilla, F.; Lopez-Gorge, J.; del Rio, L.A. Characterization of a manganese superoxide dismutase from the higher plant Pisum sativum (1982), Plant Physiol., 70, 1321-1326.
[Salin 1982] Salin, M.L.; Bridges, S.M. Isolation and characterization of an iron-containing superoxide dismutase from water lily, Nuphar luteum (1982), Plant Physiol., 69, 161-165.
[Reinards 1984] Reinards, R.; Altdorf, R.; Ohlenbusch, H.D. Purification and properties of a manganese-containing superoxide dismutase from Acholeplasma laidlawii (1984), Hoppe-Seyler's Z. Physiol. Chem., 365, 577-585.
[Ishikawa 1987] Ishikawa, T.; Hunaiti, A.R.; Piechot, G.; Wolf, B. Isolation and characterization of basic superoxide dismutase consisting of Mr-25,000 subunits in rat liver (1987), Eur. J. Biochem., 170, 317-323.
[Sanchez-Moreno 1989b] Sanchez-Moreno, M.; Monteoliva-Sanchez, M.; Ramoz-Cormenzana, A.; Monteoliva, M. Superoxide dismutase in strains of the genus Flavobacterium: isolation and characterization (1989), Arch. Microbiol., 152, 407-410.
[Matsuda 1990] Matsuda, Y.; Hagashiyama, S.; Kijima, Y.; Suzuki, K.; Kawano, K.; Akiyama, M.; Kawata, S.; Tarui, S.; Deutsch, H.F.; Taniguchi, N. Human liver manganese superoxide dismutase. Purification and crystallization, subunit association and sulfhydryl reactivity (1990), Eur. J. Biochem., 194, 713-720.
[McAdam 1977a] McAdam, M.E.; Fox, R.A.; Lavelle, F.; Fielden, E.M. A pulse-radiolysis study of the manganese-containing superoxide dismutase from Bacillus stearothermophilus. A kinetic model for the enzyme action (1977), Biochem. J., 165, 71-79.
[Asayama 1985] Asayama, K.; Burr, I.M. Rat superoxide dismutases. Purification, labeling, immunoassay, and tissue concentration (1985), J. Biol. Chem., 260, 2212-2217.
[Salin 1978] Salin, M.L.; Day, E.D.; Crapo, J.D. Isolation and characterization of a manganese-containing superoxide dismutase from rat liver (1978), Arch. Biochem. Biophys., 187, 223-228.
[Sevilla 1980] Sevilla, F.; Lopez-Gorge, J.; Gomez, M.; del Rio, L.A. Manganese superoxide dismutase from a higher plant. Purification of a new Mn-containing enzyme (1980), Planta, 150, 153-157.
[Slykhouse 1976] Slykhouse, T.O.; Fee, J.A. Physical and chemical studies on bacterial superoxide dismutases. Purification and some anion binding properties of the iron-containing protein of Escherichia coli B (1976), J. Biol. Chem., 251, 5472-5477.
[Tsukuda 1987] Tsukuda, K.; Kido, T.; Ueda, S.; Terakawa, M.; Shimasue, Y.; Soda, K. Isolation and characterization of manganese-containing superoxide dismutase from Gluconobacter cerinus (1987), Agric. Biol. Chem., 51, 3323-3329.
[Lee 1988] Lee, T.H.; Lee, S.O. Purification and properties of superoxide dismutase from Bacillus circulans (1988), Agric. Biol. Chem., 52, 1361-1367.
[Salin 1988] Salin, M.L.; Oesterhelt, D. Purification of a manganese-containing superoxide dismutase from Halobacterium halobium (1988), Arch. Biochem. Biophys., 260, 806-810.
[Terech 1981] Terech, A.; Vignais, P.M. A manganese-containing superoxide dismutase from Paracoccus denitrificans (1981), Biochim. Biophys. Acta, 657, 411-424.
[Hayakawa 1985] Hayakawa, T.; Kanematsu, S.; Asada, K. Purification and characterization of thylakoid-bound Mn-superoxide dismutase in spinach chloroplasts (1985), Planta, 166, 111-116.
[Salin 1980] Salin, M.L.; Bridges, S.M. Isolation and characterization of an iron-containing superoxide dismutase from a eucaryote, Brassica campestris (1980), Arch. Biochem. Biophys., 201, 369-374.
[Ravindranath 1975] Ravindranath, S.D.; Fridovich, I. Isolation and characterization of a manganese-containing superoxide dismutase from yeast (1975), J. Biol. Chem., 250, 6107-6112.
[Sato 1977] Sato, S.; Harris, J.I. Superoxide dismutase from Thermus aquaticus. Isolation and characterisation of manganese and apo enzymes (1977), Eur. J. Biochem., 73, 373-381.
[Misra 1977] Misra, H.P.; Fridovich, I. Purification and properties of superoxide dismutase from a red alga, Porphyridium cruentum (1977), J. Biol. Chem., 252, 6421-6423.
[Kwiatowski 1985] Kwiatowski, J.; Safianowska, A.; Kaniuga, Z. Isolation and characterization of an iron-containing superoxide dismutase from tomato leaves, Lycopersicon esculentum (1985), Eur. J. Biochem., 146, 459-466.
[Beaman 1983] Beaman, B.L.; Scates, S.M.; Moring, S.E.; Deem, R.; Misra, H.P. Purification and properties of a unique superoxide dismutase from Nocardia asteroides (1983), J. Biol. Chem., 258, 91-96.
[Le Trant 1983] Le Trant, N.; Meshnick, S.R.; Kitchener, K.; Eaton, J.W.; Cerami, A. Iron-containing superoxide dismutase from Crithidia fasciculata. Purification, characterization, and similarity to Leishmanial and trypanosomal enzymes (1983), J. Biol. Chem., 258, 125-130.
[Gregory 1985] Gregory, E.M. Characterization of the O2-induced manganese-containing superoxide dismutase from Bacteroides fragilis (1985), Arch. Biochem. Biophys., 238, 83-89.
[Duke 1985] Duke, M.V.; Salin, M.L. Purification and characterization of an iron-containing superoxide dismutase from a eucaryote, Ginkgo biloba (1985), Arch. Biochem. Biophys., 243, 305-314.
[Misra 1975] Misra, H.P.; Keele, B.B. The purification and properties of superoxide dismutase from a blue-green alga (1975), Biochim. Biophys. Acta, 379, 418-425.
[Sato 1978] Sato, S.; Nakazawa, K. Purification and properties of superoxide dismutase from Thermus thermophilus HB8 (1978), J. Biochem., 83, 1165-1171.
[Lumsden 1976] Lumsden, J.; Cammack, R.; Hall, D.O. Purification and physicochemical properties of superoxide dismutase from two photosynthetic microorganisms (1976), Biochim. Biophys. Acta, 438, 380-392.
[Yamakura 1976] Yamakura, F. Purification, crystallization and properties of iron-containing superoxide dismutase from Pseudomonas ovalis (1976), Biochim. Biophys. Acta, 422, 280-294.
[Ramanaiah 1992] Ramanaiah, M.; Venkaiah, B. Characterization of superoxide dismutase from south indian scorpion venom (1992), Biochem. Int., 26, 113-123.
[Lamarre 2001] Lamarre, C.; LeMay, J.D.; Deslauriers, N.; Bourbonnais, Y. Candida albicans expresses an unusual cytoplasmic manganese-containing superoxide dismutase (SOD3 gene product) upon the entry and during the stationary phase (2001), J. Biol. Chem., 276, 43784-43791.
[An 1997] An, S.S.; Kim, Y.M. Purification and characterization of a manganese-containing superoxide dismutase from a carboxydobacterium, Pseudomonas carboxydohydrogena (1997), Mol. Cells, 7, 730-737.
[Ikeda 1995] Ikeda, K.; Matsumi, S.; Magara, T.; Nakagawa, S. Purification and characterization of canine manganese superoxide dismutase and its immunohistochemical localization in canine heart compared with that of copper-zinc superoxide dismutase (1995), Int. J. Biochem. Cell Biol., 27, 1257-1265.
[Chen 2002] Chen, H.Y.; Hu, R.G.; Wang, B.Z.; Chen, W.F.; Liu, W.Y.; Schroder, W.; Frank, P.; Ulbrich, N. Structural studies of an eukaryotic cambialistic superoxide dismutase purified from the mature seeds of camphor tree (2002), Arch. Biochem. Biophys., 404, 218-226.
[Santos 1999] Santos, R.; Bocquet, S.; Puppo, A.; Touati, D. Characterization of an atypical superoxide dismutase from Sinorhizobium meliloti (1999), J. Bacteriol., 181, 4509-4516.
[Borders 1998] Borders, C.L., Jr.; Bjerrum, M.J.; Schirmer, M.A.; Oliver, S.G. Characterization of recombinant Saccharomyces cerevisiae manganese-containing superoxide dismutase and its H30A and K170R mutants expressed in Escherichia coli (1998), Biochemistry, 37, 11323-11331.
[Carter 2000] Carter, C.; Thornburg, R.W. Tobacco nectarin I. Purification and characterization as a germin-like, manganese superoxide dismutase implicated in the defense of floral reproductive tissues (2000), J. Biol. Chem., 275, 36726-36733.
[Yao 2004] Yao, C.L.; Wang, A.L.; Wang, W.N.; Sun, R.Y. Purification and partial characterization of Mn superoxide dismutase from muscle tissue of the shrimp Macrobrachium nipponense (2004), Aquaculture, 241, 621-631.
[Whittaker 2003] Whittaker, J.W. The irony of manganese superoxide dismutase (2003), Biochem. Soc. Trans., 31, 1318-1321.
[Yun 2004] Yun, Y.S.; Lee, Y.N. Purification and some properties of superoxide dismutase from Deinococcus radiophilus, the UV-resistant bacterium (2004), Extremophiles, 8, 237-242.
[Ken 2005a] Ken, C.F.; Hsiung, T.M.; Huang, Z.X.; Juang, R.H.; Lin, C.T. Characterization of Fe/Mn-superoxide dismutase from diatom Thallassiosira weissflogii: cloning, expression, and property (2005), J. Agric. Food Chem., 53, 1470-1474.
[Lancaster 2004] Lancaster, V.L.; LoBrutto, R.; Selvaraj, F.M.; Blankenship, R.E. A cambialistic superoxide dismutase in the thermophilic photosynthetic bacterium Chloroflexus aurantiacus (2004), J. Bacteriol., 186, 3408-3414.
[Regelsberger 2004] Regelsberger, G.; Laaha, U.; Dietmann, D.; Ruker, F.; Canini, A.; Grilli-Caiola, M.; Furtmuller, P.G.; Jakopitsch, C.; Peschek, G.A.; Obinger, C. The iron superoxide dismutase from the filamentous cyanobacterium Nostoc PCC 7120. Localization, overexpression, and biochemical characterization (2004), J. Biol. Chem., 279, 44384-44393.
[Kerfeld 2003] Kerfeld, C.A.; Yoshida, S.; Tran, K.T.; Yeates, T.O.; Cascio, D.; Bottin, H.; Berthomieu, C.; Sugiura, M.; Boussac, A. The 1.6 ANG resolution structure of Fe-superoxide dismutase from the thermophilic cyanobacterium Thermosynechococcus elongatus (2003), J. Biol. Inorg. Chem., 8, 707-714.
[Kumar 2004] Kumar, S.; Dhillon, S.; Singh, D.; Singh, R. Partial purification and characterization of superoxide dismutase from tomato (Lycopersion esculentum) fruit (2004), J. Food Sci. Nutr., 9, 283-288.
[Sivaprakasam 2004] Sivaprakasam, G.; Singh, D.; Dhillon, S.; Malhotra, S.P.; Ahlawat, T.R.; Singh, R. Purification and characterization of superoxide dismutase from guava (Psidium guajava L.) (2004), Physiol. Mol. Biol. Plants, 10, 59-64.
[He 2007] He, Y.Z.; Fan, K.Q.; Jia, C.J.; Wang, Z.J.; Pan, W.B.; Huang, L.; Yang, K.Q.; Dong, Z.Y. Characterization of a hyperthermostable Fe-superoxide dismutase from hot spring (2007), Appl. Microbiol. Biotechnol., 75, 367-376.
[Miller 2005] Miller, A.F.; Sorkin, D.L.; Padmakumar, K. Anion binding properties of reduced and oxidized iron-containing superoxide dismutase reveal no requirement for tyrosine 34 (2005), Biochemistry, 44, 5969-5981.
[Brioukhanov 2006] Brioukhanov, A.L.; Nesatyy, V.J.; Netrusov, A.I. Purification and characterization of Fe-containing superoxide dismutase from Methanobrevibacter arboriphilus strain AZ (2006), Biochemistry (Moscow), 71, 441-447.
[Castellano 2006] Castellano, I.; Di Maro, A.; Ruocco, M.R.; Chambery, A.; Parente, A.; Di Martino, M.T.; Parlato, G.; Masullo, M.; De Vendittis, E. Psychrophilic superoxide dismutase from Pseudoalteromonas haloplanktis: biochemical characterization and identification of a highly reactive cysteine residue (2006), Biochimie, 88, 1377-1389.
[Whittaker 2006] Whittaker, M.M.; Mizuno, K.; Baechinger, H.P.; Whittaker, J.W. Kinetic analysis of the metal binding mechanism of Escherichia coli manganese superoxide dismutase (2006), Biophys. J., 90, 598-607.
[Yang 2006] Yang, M.; Cobine, P.A.; Molik, S.; Naranuntarat, A.; Lill, R.; Winge, D.R.; Culotta, V.C. The effects of mitochondrial iron homeostasis on cofactor specificity of superoxide dismutase 2 (2006), EMBO J., 25, 1775-1783.
[Huang 2005] Huang, J.K.; Wen, L.; Ma, H.; Huang, Z.X.; Lin, C.T. Biochemical characterization of a cambialistic superoxide dismutase isozyme from diatom Thallassiosira weissflogii: cloning, expression, and enzyme stability (2005), J. Agric. Food Chem., 53, 6319-6325.
[Tabares 2005] Tabares, L.C.; Cortez, N.; Agalidis, I.; Un, S. Temperature-dependent coordination in E. coli manganese superoxide dismutase (2005), J. Am. Chem. Soc., 127, 6039-6047.
[Luk 2005] Luk, E.; Yang, M.; Jensen, L.T.; Bourbonnais, Y.; Culotta, V.C. Manganese activation of superoxide dismutase 2 in the mitochondria of Saccharomyces cerevisiae (2005), J. Biol. Chem., 280, 22715-22720.
[Jiang 2007] Jiang, W.; Han, Y.; Pan, Q.; Shen, T.; Liu, C. Roles of exogenous divalent metals in the nucleolytic activity of Cu,Zn superoxide dismutase (2007), J. Inorg. Biochem., 101, 667-677.
[Ken 2005b] Ken, C.F.; Lee, C.C.; Duan, K.J.; Lin, C.T. Unusual stability of manganese superoxide dismutase from a new species, Tatumella ptyseos ct: its gene structure, expression, and enzyme properties (2005), Protein Expr. Purif., 40, 42-50.
[Kim 2000] Kim, Y.C.; Miller, C.D.; Anderson, A.J. Superoxide dismutase activity in Pseudomonas putida affects utilization of sugars and growth on root surfaces (2000), Appl. Environ. Microbiol., 66, 1460-1467.
[Klenk 1993] Klenk, H.P.; Schleper, C.; Schwass, V.; Brudler, R. Nucleotide sequence, transcription and phylogeny of the gene encoding the superoxide dismutase of Sulfolobus acidocaldarius (1993), Biochim. Biophys. Acta, 1174, 95-98.
[Heim 2003] Heim, S.; Ferrer, M.; Heuer, H.; Regenhardt, D.; Nimtz, M.; Timmis, K.N. Proteome reference map of Pseudomonas putida strain KT2440 for genome expression profiling: distinct responses of KT2440 and Pseudomonas aeruginosa strain PAO1 to iron deprivation and a new form of superoxide dismutase (2003), Environ. Microbiol., 5, 1257-1269.
[Yamano 1999a] Yamano, S.; Maruyama, T. An azide-insensitive superoxide dismutase from a hyperthermophilic archaeon, Sulfolobus solfataricus (1999), J. Biochem., 125, 186-193.
[Zheng 2007] Zheng, J.; Domsic, J.F.; Cabelli, D.; McKenna, R.; Silverman, D.N. Structural and kinetic study of differences between human and Escherichia coli manganese superoxide dismutases (2007), Biochemistry, 46, 14830-14837.
[Abreu 2008] Abreu, I.A.; Hearn, A.; An, H.; Nick, H.S.; Silverman, D.N.; Cabelli, D.E. The kinetic mechanism of manganese-containing superoxide dismutase from Deinococcus radiodurans: a specialized enzyme for the elimination of high superoxide concentrations (2008), Biochemistry, 47, 2350-2356.
[Wang 2007] Wang, Y.; Wang, H.; Yang, C.H.; Wang, Q.; Mei, R. Two distinct manganese-containing superoxide dismutase genes in Bacillus cereus: their physiological characterizations and roles in surviving in wheat rhizosphere (2007), FEMS Microbiol. Lett., 272, 206-213.
[Chen 2007] Chen, X.; Kodama, T.; Iida, T.; Honda, T. Demonstration and characterization of manganese superoxide dismutase of Providencia alcalifaciens (2007), Microbiol. Immunol., 51, 951-961.
[Seo 2007] Seo, S.N.; Lee, J.H.; Kim, Y.M. Characterization of an iron- and manganese-containing superoxide dismutase from Methylobacillus sp. strain SK1 DSM 8269 (2007), Mol. Cells, 23, 370-378.
[Dolashki 2008] Dolashki, A.; Abrashev, R.; Stevanovic, S.; Stefanova, L.; Ali, S.A.; Velkova, L.; Hristova, R.; Angelova, M.; Voelter, W.; Devreese, B.; Van Beeumen, J.; Dolashka-Angelova, P. Biochemical properties of Cu/Zn-superoxide dismutase from fungal strain Aspergillus niger 26 (2008), Spectrochim. Acta A. Mol. Biomol. Spectrosc., 71, 975-983.
[Trinh 2008] Trinh, C.H.; Hunter, T.; Stewart, E.E.; Phillips, S.E.; Hunter, G.J. Purification, crystallization and X-ray structures of the two manganese superoxide dismutases from Caenorhabditis elegans (2008), Acta Crystallogr. Sect. F, 64, 1110-1114.
[Marchand 2009] Marchand, J.; Leignel, V.; Moreau, B.; Chenais, B. Characterization and sequence analysis of manganese superoxide dismutases from Brachyura (Crustacea: Decapoda): hydrothermal Bythograeidae versus littoral crabs (2009), Comp. Biochem. Physiol. B, 153, 191-199.
[Lin 2009a] Lin, C.T.; Tseng, W.C.; Hsiao, N.W.; Chang, H.H.; Ken, C.F. Characterization, molecular modelling and developmental expression of zebrafish manganese superoxide dismutase (2009), Fish Shellfish Immunol., 27, 318-324.
[Park 2009] Park, H.; Ahn, I.Y.; Lee, J.K.; Shin, S.C.; Lee, J.; Choy, E.J. Molecular cloning, characterization, and the response of manganese superoxide dismutase from the Antarctic bivalve Laternula elliptica to PCB exposure (2009), Fish Shellfish Immunol., 27, 522-528.
[Lin 2009b] Lin, Y.C.; Lee, F.F.; Wu, C.L.; Chen, J.C. Molecular cloning and characterization of a cytosolic manganese superoxide dismutase (cytMnSOD) and mitochondrial manganese superoxide dismutase (mtMnSOD) from the kuruma shrimp Marsupenaeus japonicus (2009), Fish Shellfish Immunol., 28, 143-150.
[Ghosh 2009] Ghosh, K.; Tyagi, N.; Kumar, P.; Singh, U.P.; Goel, N. Stabilization of Mn(II) and Mn(III) in mononuclear complexes derived from tridentate ligands with N(2)O donors: Synthesis, crystal structure, superoxide dismutase activity and DNA interaction studies (2009), J. Inorg. Biochem., 104, 9-18.
[Song 2009] Song, N.N.; Zheng, Y.; E, S.J.; Li, D.C. Cloning, expression, and characterization of thermostable manganese superoxide dismutase from Thermoascus aurantiacus var. levisporus (2009), J. Microbiol., 47, 123-130.
[Guo 2008] Guo, F.X.; Shi-Jin, E.; Liu, S.A.; Chen, J.; Li, D.C. Purification and characterization of a thermostable MnSOD from the thermophilic fungus Chaetomium thermophilum (2008), Mycologia, 100, 375-380.
[Jevremovic 2010] Jevremovic, S.; Petric, M.; Zivkovic, S.; Trifunovic, M.; Subotic, A. Superoxide dismutase activity and isoenzyme profiles in bulbs of snakes head fritillary in response to cold treatment (2010), Arch. Biol. Sci., 62, 553-558.
[Barnese 2010] Barnese, K.; Sheng, Y.; Stich, T.A.; Gralla, E.B.; Britt, R.D.; Cabelli, D.E.; Valentine, J.S. Investigation of the highly active manganese superoxide dismutase from Saccharomyces cerevisiae (2010), J. Am. Chem. Soc., 132, 12525-12527.
[Isarankura-Na-Ayudhya 2010] Isarankura-Na-Ayudhya, C.; Yainoy, S.; Tantimongcolwat, T.; Buelow, L.; Prachayasittikul, V. Engineering of a novel chimera of superoxide dismutase and Vitreoscilla hemoglobin for rapid detoxification of reactive oxygen species (2010), J. Biosci. Bioeng., 110, 633-637.
[De Vendittis 2010] De Vendittis, A.; Amato, M.; Mickniewicz, A.; Parlato, G.; De Angelis, A.; Castellano, I.; Rullo, R.; Riccitiello, F.; Rengo, S.; Masullo, M.; De Vendittis, E. Regulation of the properties of superoxide dismutase from the dental pathogenic microorganism Streptococcus mutans by iron- and manganese-bound co-factor (2010), Mol. Biosyst., 6, 1973-1982.
[McAtee 2010] McAtee, B.; Yager, J. Manganese superoxide dismutase: Effect of the ala16val polymorphism on protein, activity, and mRNA levels in human breast cancer cell lines and stably transfected mouse embryonic fibroblasts (2010), Mol. Cell. Biochem., 335, 107-118.
[Wu 2011] Wu, T.H.; Liao, M.H.; Kuo, W.Y.; Huang, C.H.; Hsieh, H.L.; Jinn, T.L. Characterization of copper/zinc and manganese superoxide dismutase in green bamboo (Bambusa oldhamii): Cloning, expression and regulation (2011), Plant Physiol. Biochem., 49, 195-200.
[Kardinahl 1996] Kardinahl, S.; Schmidt, C.L.; Petersen, A.; Schaefer, G. Isolation, characterization and crystallization of an iron-superoxide dismutase from the crenarchaeon Sulfolobus acidocaldarius (1996), FEMS Microbiol. Lett., 138, 65-70.
[Abreu 2001] Abreu, I.A.; Saraiva, L.M.; Soares, C.M.; Teixeira, M.; Cabelli, D.E. The mechanism of superoxide scavenging by Archaeoglobus fulgidus neelaredoxin (2001), J. Biol. Chem., 276, 38995-39001.
[Brioukhanov 2000] Brioukhanov, A.; Netrusov, A.; Sordel, M.; Thauer, R.K.; Shima, S. Protection of Methanosarcina barkeri against oxidative stress: identification and characterization of an iron superoxide dismutase (2000), Arch. Microbiol., 174, 213-216.
[Li 2014] Li, W.; Wang, H.; Chen, Z.; Ye, Q.; Tian, Y.; Xu, X.; Huang, Z.; Li, P.; Tan, X. Probing the metal specificity mechanism of superoxide dismutase from human pathogen Clostridium difficile (2014), Chem. Commun. (Camb. ), 50, 584-586.
[Nonaka 2014] Nonaka, K.; Yoon, K.S.; Ogo, S. Biochemical characterization of psychrophilic Mn-superoxide dismutase from newly isolated Exiguobacterium sp. OS-77 (2014), Extremophiles, 18, 363-373.
[Areekit 2011] Areekit, S.; Kanjanavas, P.; Khawsak, P.; Pakpitchareon, A.; Potivejkul, K.; Chansiri, G.; Chansiri, K. Cloning, expression, and characterization of thermotolerant manganese superoxide dismutase from Bacillus sp. MHS47 (2011), Int. J. Mol. Sci., 12, 844-856.
[Nam 2011] Nam, J.S.; Yoon, J.H.; Lee, H.I.; Kim, S.W.; Ro, Y.T. Molecular cloning, purification, and characterization of a superoxide dismutase from a fast-growing Mycobacterium sp. strain JC1 DSM 3803 (2011), J. Microbiol., 49, 399-406.
[Mandelli 2013] Mandelli, F.; Franco Cairo, J.P.; Citadini, A.P.; Buechli, F.; Alvarez, T.M.; Oliveira, R.J.; Leite, V.B.; Paes Leme, A.F.; Mercadante, A.Z.; Squina, F.M. The characterization of a thermostable and cambialistic superoxide dismutase from Thermus filiformis (2013), Lett. Appl. Microbiol., 57, 40-46.
[Dhar 2013] Dhar, M.S.; Gupta, V.; Virdi, J.S. Detection, distribution and characterization of novel superoxide dismutases from Yersinia enterocolitica Biovar 1A (2013), PLoS ONE, 8, e63919.
[Niyomploy 2013] Niyomploy, P.; Boonsombat, R.; Karnchanatat, A.; Sangvanich, P. A superoxide dismutase purified from the roots from Stemona tuberosa (2013), Prep. Biochem. Biotechnol., 12, 663-679.
[Guzman-Deara 2013] Guzman-Deara, J.; Reyes-De la Cruz, H.; Beltran-Pena, E.M.; Castro-Mercado, E.; Garcia-Pineda, E. Identification and characterization of superoxide dismutase in Phytophthora cinnamomi (2013), Protoplasma, 250, 779-785.
[Zhu 2013] Zhu, Y.; Wang, G.; Ni, H.; Xiao, A.; Cai, H. Cloning and characterization of a new manganese superoxide dismutase from deep-sea thermophile Geobacillus sp. EPT3 (2013), World J. Microbiol. Biotechnol., 30, 1347-1357.
[Pinto 2015] Pinto, A.F.; Romao, C.V.; Pinto, L.C.; Huber, H.; Saraiva, L.M.; Todorovic, S.; Cabelli, D.; Teixeira, M. Superoxide reduction by a superoxide reductase lacking the highly conserved lysine residue (2015), J. Biol. Inorg. Chem., 20, 155-164.
[Wang 2016a] Wang, W.; Xia, M.X.; Chen, J.; Yuan, R.; Deng, F.N.; Shen, F.F. Gene expression characteristics and regulation mechanisms of superoxide dismutase and its physiological roles in plants under stress (2016), Biochemistry (Moscow), 81, 465-480 .
[Smolik 2014] Smolik, A.C.; Bengez-Pudja, L.; Cheng, I.; Mascotti, D.P. Characterization of E. coli manganese superoxide dismutase binding to RNA and DNA (2014), Biochim. Biophys. Acta, 1844, 2251-2256 .
[Zeinali 2015] Zeinali, F.; Homaei, A.; Kamrani, E. Sources of marine superoxide dismutases characteristics and applications (2015), Int. J. Biol. Macromol., 79, 627-637 .
[Wang 2016b] Wang, Q.F.; Wang, Y.F.; Hou, Y.H.; Shi, Y.L.; Han, H.; Miao, M.; Wu, Y.Y.; Liu, Y.P.; Yue, X.N.; Li, Y.J. Cloning, expression and biochemical characterization of recombinant superoxide dismutase from Antarctic psychrophilic bacterium Pseudoalteromonas sp. ANT506 (2016), J. Basic Microbiol., 56, 753-761 .
[Azadmanesh 2017] Azadmanesh, J.; Trickel, S.R.; Borgstahl, G.E.O. Substrate-analog binding and electrostatic surfaces of human manganese superoxide dismutase (2017), J. Struct. Biol., 199, 68-75 .
[Zeng 2015] Zeng, X.; Cheng, N.; Zheng, X.; Diao, Y.; Fang, G.; Jin, S.; Zhou, F.; Hu, Z. Molecular cloning and characterization of two manganese superoxide dismutases from Miscanthus x giganteus (2015), Plant Cell Rep., 34, 2137-2149 .
[Zhu 2014] Zhu, Y.; Wang, G.; Ni, H.; Xiao, A.; Cai, H. Cloning and characterization of a new manganese superoxide dismutase from deep-sea thermophile Geobacillus sp. EPT3 (2014), World J. Microbiol. Biotechnol., 30, 1347-1357 .
[Gu 2014] Gu, W.; Chen, J.; Hou, L.; Huang, Y.; Xia, S.; Meng, Q.; Wang, W. The superoxide dismutase from red claw crayfish, Cherax quadricarinatus molecular cloning and characterization analysis (2014), Zool. Sci., 31, 725-734 .